doxacurium
Homo sapiens, Comparative Toxicogenomics Database, MeSH C049429

Effects on cell and tissue processes:
- doxacurium results in decreased regulation of blood pressure, in Arteries (PMID 8383933)
